dioctyl maleate
Mus musculus, Comparative Toxicogenomics Database, MeSH C484947

Dioctyl maleate results in increased expression of mRNA:
- Aldh1a1, Angptl4, Deptor, Fdps, Gsta4, Gsto2, Mapk12, Mmab, Mvd, Nos3, Pdk4, Pmvk, Sema3b (PMID 26445464)

Dioctyl maleate results in decreased expression of mRNA:
- Dach2, Dyrk4, Gdap1l1, Mamdc2, Saa3 (PMID 26445464)

Effects on cell and tissue processes:
- dioctyl maleate results in decreased cellular metabolic process, in Leydig Cells, Cell Line, Tumor (PMID 34768887)
- dioctyl maleate results in decreased cellular metabolic process, in Sertoli Cells, Cell Line, Transformed (PMID 26445464)
